DAY_MADS_UP
Arabidopsis thaliana, PlantGSEA

Upregulated MADS box transcription factors in the endosperm-preferred Data (Table 7 PubmedID:18923020)

During the early stages of seed development, Arabidopsis (Arabidopsis thaliana) endosperm is syncytial and proliferates rapidly through repeated rounds of mitosis without cytokinesis. This stage of endosperm development is important in determining final seed size and is a model for studying aspects of cellular and molecular biology, such as the cell cycle and genomic imprinting. However, the small size of the Arabidopsis seed makes high-throughput molecular analysis of the early endosperm technically difficult. Laser capture microdissection enabled high-resolution transcript analysis of the syncytial stage of Arabidopsis endosperm development at 4 d after pollination. Analysis of Gene Ontology representation revealed a developmental program dominated by the expression of genes associated with cell cycle, DNA processing, chromatin assembly, protein synthesis, cytoskeleton- and microtubule-related processes, and cell/organelle biogenesis and organization. Analysis of core cell cycle genes implicates particular gene family members as playing important roles in controlling syncytial cell division. Hormone marker analysis indicates predominance for cytokinin signaling during early endosperm development. Comparisons with publicly available microarray Data revealed that approximately 800 putative early seed-specific genes were preferentially expressed in the endosperm. Early seed expression was confirmed for 71 genes using quantitative reverse transcription-polymerase chain reaction, with 27 transcription factors being confirmed as early seed specific. Promoter-reporter lines confirmed endosperm-preferred expression at 4 d after pollination for five transcription factors, which valiDates the approach and suggests important roles for these genes during early endosperm development. In summary, the Data generated provide a useful resource providing novel insight into early seed development and identify new target genes for further characterization

Authors: Liming Lai and Xijin Ge
Collection: Literature

Genes (12):
AT4G36590 AGL91 AGL102 AGL38 AGL86 AT5G26630 PHE1 AGL62 AGL33 AGL78 AGL23 AGL36
